Reaction: ATP:dTMP phosphotransferase
KEGG reaction R02094

## Equation
ATP + dTMP <=> ADP + dTDP

## Compounds
  ATP (C00002, C10H16N5O13P3)
  ADP (C00008, C10H15N5O10P2)
  dTDP (C00363, C10H16N2O11P2)
  dTMP (C00364, C10H15N2O8P)

## Substrate-product pairs
  ATP / ADP (RC00002)
  dTDP / dTMP (RC00002)

## Pathways
  Pyrimidine metabolism (map00240)
  Metabolic pathways (map01100)
  Nucleotide metabolism (map01232)

## Modules
  Pyrimidine deoxyribonucleotide biosynthesis, UDP => dTTP (M00938)

## Enzymes
  T2-induced deoxynucleotide kinase (EC 2.7.4.12)
  dTMP kinase (EC 2.7.4.9)

## Orthologs
  dTMP kinase (tmk, DTYMK, K00943): human DTYMK; budding yeast CDC8; Arabidopsis ZEU1; E. coli tmk

## Cross-references
  RHEA: 13520
